Pathway figure: An illustration of the striato-thalamocortical motor loop that is impaired in Parkinson’s disease (PD) due to dopamine depletion within the SNC of the basal ganglia (cross and dotted lines)
Paper: An Overview of Acoustic-Based Interventions to Improve Motor Symptoms in Parkinson’s Disease. Jessie Siew Pin Leuk, et al. Front Aging Neurosci. 2020;12:243. PMC7457064, F1
Automatic matches of the figure's words to Homo sapiens gene names (unchecked): SMN1, PC, GPI, GYPE, EEF1A2

Caption: (A) An illustration of the striato-thalamocortical motor loop that is impaired in Parkinson’s disease (PD) due to dopamine depletion within the SNC of the basal ganglia (cross and dotted lines). (B) An illustration of The Compensation Hypothesis, which suggests recruitment of the cerebello-thalamocortical pathway that bypasses the BG (red lines). Alternatively, The Restoration Hypothesis suggests a facilitation effect on the striato-thalamocortical pathway, specifically facilitating dopaminergic function in the basal ganglia, (blue lines). M1, primary motor cortex; SMA, supplementary motor cortex; PMC, premotor cortex; PC, parietal cortex; SNC, substantia nigra pars compacta; GPe, external globus pallidus; GPi, internal globus pallidus; STN, subthalamic nucleus (adapted from Fujii and Wan, ).
